MIIP (Homo sapiens): relations recorded in PhosphoSitePlus

MIIP has its phosphorylation controlled by PRKCE [PMID 18220336, 19651622, 21406692, 21712546, 22115753, 22251793 and 13 more].